Prekinamycin (cpd09146) in ModelSEED biochemistry

formula C18H11N2O4, charge 1, mass 319.0; SMILES Cc1cc(O)c2c3c(=O)c4cccc(O)c4c(=O)c=3c(=[N+]=N)c2c1; InChIKey BAGDROTUZKHPHK-UHFFFAOYSA-O

KEGG C12393

Formed in:
- Stealthin C <=> Prekinamycin (rxn04508)
Consumed in:
- Prekinamycin => Kinamycin D (rxn04509)